Text mining of the figure suggests these Homo sapiens genes: DDB2, CDKN1A, AEN, PHLDA3, MDM2, ZMAT3, PCNA, ASCC3, XPC, DRAM1, TNFRSF10D, TP53INP1, FAS, BAX, BBC3, TNFRSF10B

Caption: Regulation of different cellular events in RG7388-resistant CLL samples. Binding of MDM2–p53 antagonist RG7388 to the p53-binding pocket of MDM2 releases and activates wild-type p53. Increased p53 activity leads to upregulation of pro-apoptosis pathway genes. However, in RG7388-resistant samples, DNA damage response pathway genes are also upregulated in addition to the co-regulated genes
Paper: RNA Sequencing Reveals Candidate Genes and Pathways Associated with Resistance to MDM2 Antagonist Idasanutlin in TP53 Wild-Type Chronic Lymphocytic Leukemia. Erhan Aptullahoglu, et al. Biomedicines. 2024 Jul;12(7). PMC11274024, F6
Pathway figure: Different cellular events in RG7388-resistant CLL samples
